Regulon: ASIL1 regulon
Species: Arabidopsis thaliana
Database: AGRIS AtRegNet
Regulator gene: AT1G54060, 6B-interacting protein 1-like 1

Targets (9):
- GUT2 (AT1G27440), Exostosin family protein: direct, Taylor-Teeples et al. 2014, PMID 25533953
- C4H (AT2G30490), cinnamate-4-hydroxylase: direct, Taylor-Teeples et al. 2014, PMID 25533953
- IRX9 (AT2G37090), Nucleotide-diphospho-sugar transferases superfamily protein: direct, Taylor-Teeples et al. 2014, PMID 25533953
- ATCAD4 (AT3G19450), GroES-like zinc-binding alcohol dehydrogenase family protein: direct, Taylor-Teeples et al. 2014, PMID 25533953
- IRX1 (AT4G18780), cellulose synthase family protein: direct, Taylor-Teeples et al. 2014, PMID 25533953
- CCoAOMT1 (AT4G34050), S-adenosyl-L-methionine-dependent methyltransferases superfamily protein: direct, Taylor-Teeples et al. 2014, PMID 25533953
- MYB46 (AT5G12870), myb domain protein 46: direct, Taylor-Teeples et al. 2014, PMID 25533953
- IRX6 (AT5G15630), COBRA-like extracellular glycosyl-phosphatidyl inositol-anchored protein family: direct, Taylor-Teeples et al. 2014, PMID 25533953
- HCT (AT5G48930), hydroxycinnamoyl-CoA shikimate/quinate hydroxycinnamoyl transferase: direct, Taylor-Teeples et al. 2014, PMID 25533953
